isopropanol biosynthesis (engineered)

Source: MetaCyc pathway diagram

Identifier: PWY-6876

Processes:
1. 2 acetyl-CoA <=> acetoacetyl-CoA + coenzyme A
   catalysed by: PhaA; PhbA; acetyl-CoA C-acetyltransferase; AtoB (inhibited by acetoacetyl-CoA); MvaE (inhibited by coenzyme A); BktB; Thl (inhibited by iodoacetamide, 5,5'-dithio-bis-2-nitrobenzoate, coenzyme A, ATP, butanoyl-CoA); acetoacetyl-CoA thiolase; acetyl-CoA acetyltransferase; mitochondrial acetyl-CoA acetyltransferase (needs or is activated by K+ [mitochondrial matrix], Na+ [mitochondrial matrix]); cytosolic acetyl-CoA acetyltransferase; Erg10
2. H2O + acetoacetyl-CoA => coenzyme A + acetoacetate + H+
   catalysed by: butyrate--acetoacetate CoA-transferase (CtfB, CtfA)
3. acetoacetate + H+ => acetone + CO2
   catalysed by: acetoacetate decarboxylase; Adc (inhibited by 2-oxopropane sulfonate, borohydride, p-chloromercuriphenylsulfonate, 2,4-dinitrophenyl propanoate, benzoylacetone, hydrogen cyanide, acetylpyruvate, dodecyl sulfate, acetonylphosphonate, acetylacetone, 5-nitrosalicylaldehyde)
4. H+ + acetone + NADPH => NADP+ + propan-2-ol
   catalysed by: Adh; alcohol dehydrogenase 2
5. coenzyme A + pyruvate + 2 an oxidized ferredoxin [iron-sulfur] cluster <=> H+ + CO2 + 2 a reduced ferredoxin [iron-sulfur] cluster + acetyl-CoA
   catalysed by: pyruvate:ferredoxin oxidoreductase (β subunit, α subunit) (needs or is activated by thiamine diphosphate, a [4Fe-4S] iron-sulfur cluster) (inhibited by coenzyme A); pyruvate synthase (PorD, PorB, PorC, PorA); PfoA (needs or is activated by thiamine diphosphate) (inhibited by coenzyme A); pyruvate synthase (PorB, PorD, PorC, PorA); OFOR (2-oxoacid:ferredoxin oxidoreductase α subunit, 2-oxoacid:ferredoxin oxidoreductase β subunit); pyruvate-ferredoxin oxidoreductase; PfoA (needs or is activated by thiamine diphosphate, a [4Fe-4S] iron-sulfur cluster) (inhibited by acetyl-CoA); Cre11.g473950.t1.1; pyruvate decarboxylase / pyruvate ferredoxin oxidoreductase (PorA, PorD, PorG, PorB); pyruvate:ferredoxin oxidoreductase (PorD, PorA, PorC, PorB) (needs or is activated by a [2Fe-2S] iron-sulfur cluster, thiamine diphosphate, a [4Fe-4S] iron-sulfur cluster) (inhibited by nitrite); pyruvate synthase; pyruvate:ferredoxin oxidoreductase; pyruvate:ferredoxin oxidoreductase (PorA, PorB, PorD, PorG, PorE)
